Curated chemical-gene interactions, Comparative Toxicogenomics Database
Organism: Canis lupus familiaris

The compound results in decreased activity of protein alternative form:
- PTGS1 (PMID 12242329)

Compound: Antipyrine (MeSH D000983)
